Fatty acid elongation in endoplasmic reticulum
KEGG module M00415
Class: Pathway modules > Lipid metabolism > Fatty acid metabolism

[Required orthologs, block by block]
(1) elongation of very long chain fatty acids protein 1 (ELOVL1, K10247) or elongation of very long chain fatty acids protein 2 (ELOVL2, K10205) or elongation of very long chain fatty acids protein 3 (ELOVL3, K10248) or elongation of very long chain fatty acids protein 4 (ELOVL4, K10249) or elongation of very long chain fatty acids protein 5 (ELOVL5, K10244) or elongation of very long chain fatty acids protein 6 (ELOVL6, K10203) or elongation of very long chain fatty acids protein 7 (ELOVL7, K10250) or 3-ketoacyl-CoA synthase (KCS, K15397) or fatty acid elongase 2 (ELO2, K10245) or fatty acid elongase 3 (ELO3, K10246) Genes: human ELOVL1, ELOVL2, ELOVL3, ELOVL4, ELOVL5, ELOVL6, ELOVL7; budding yeast ELO2, ELO1, ELO3; Arabidopsis KCS1, KCS2, KCS3, KCS4, KCS5, KCS6, KCS7, KCS8, KCS9, KCS10, KCS11, KCS12, KCS13, KCS14, KCS15, KCS16, KCS17, KCS18, KCS19, KCS20, KCS21.
(2) 17beta-estradiol 17-dehydrogenase / very-long-chain 3-oxoacyl-CoA reductase (HSD17B12, KAR, K10251) Genes: human HSD17B12; budding yeast IFA38; Arabidopsis KCR2, KCR1.
(3) very-long-chain (3R)-3-hydroxyacyl-CoA dehydratase (HACD, PHS1, K10703) Genes: human HACD2, HACD4, HACD3, HACD1; budding yeast PHS1; Arabidopsis PAS2, AT5G59770.
(4) very-long-chain enoyl-CoA reductase (TER, TSC13, K10258) Genes: human TECR; budding yeast TSC13; Arabidopsis CER10.

[Logical definition]
(K10247,K10205,K10248,K10249,K10244,K10203,K10250,K15397,K10245,K10246) K10251 K10703 K10258

[Pathways]
- Fatty acid elongation (map00062)
- Biosynthesis of unsaturated fatty acids (map01040)
- Metabolic pathways (map01100)
- Fatty acid metabolism (map01212)

[Reaction modules]
- RM021  Fatty acid synthesis using malonyl-CoA
